Organism: Homo sapiens
Source: CORUM
Cell line: SKW 6.4 cells; BJAB cells; Raji cells; HUT78 cells; J16 cells
Purification: anti bait coimmunoprecipitation
Reference: PMID 18635548

Subunits (3):
- FADD (Fas associated via death domain): FAS-associated death domain protein
- CASP8 (caspase 8): Caspase-8
- CFLAR (CASP8 and FADD like apoptosis regulator): CASP8 and FADD-like apoptosis regulator

Complex: Death induced signaling complex II (CASP8, CFLAR, FADD), cytosolic, CD95L induced
In contrast to the caspase activation at the CD95 DISC reported to occur within seconds after stimulation, caspase activation in the cytosol took place hours after stimulation.
Functions: cell death; caspase binding
